GM-CSF

Organism: Homo sapiens
Source: NetPath / Institute of Bioinformatics

Steps (the source gives no order):

Step 1: Binding
Participants: SHC1, GRB2
Takes place in: cytoplasm
Evidence (PubMed): 8752899

Step 2: Binding
Participants: TGFB1, TGFBR3
Evidence (PubMed): 12471017

Step 3: Binding
Participants: JAK2, CSF2RB
Takes place in: cytoplasm
Evidence (PubMed): 8631962

Step 4: Binding
Participants: CSF2RA, CHUK
Takes place in: cytoplasm
Evidence (PubMed): 12637324

Step 5: Binding
Participants: JAK2, STAM2
Takes place in: cytoplasm
Evidence (PubMed): 10899310

Step 6: Binding
Participants: STAT3, CSF2RB
Takes place in: cytoplasm
Evidence (PubMed): 8631962

Step 7: Binding
Participants: JAK2, STAT3
Takes place in: cytoplasm
Evidence (PubMed): 8631962

Step 8: Binding
Participants: STAM2, JAK3
Takes place in: cytoplasm
Evidence (PubMed): 10899310

Step 9: Binding
Participants: LYN, CSF2RB
Takes place in: cytoplasm
Evidence (PubMed): 7636265, 10672044

Step 10: Transport
Inputs: STAT5A [cytoplasm]
Outputs: STAT5A [Nucleus]
Evidence (PubMed): 10378896

Step 11: Binding
Participants: JAK2, STAT1
Takes place in: cytoplasm
Evidence (PubMed): 8631962

Step 12: Binding
Participants: CRKL, BCAR1
Takes place in: cytoplasm
Evidence (PubMed): 8810278

Step 13: Binding
Participants: PIK3R1:PIK3R2, CSF2RA
Takes place in: cytoplasm
Where:
  PIK3R1:PIK3R2 = complex of PIK3R1, PIK3R2
Evidence (PubMed): 16202975

Step 14: Binding
Participants: CSF2RB, SHC1
Takes place in: cytoplasm
Evidence (PubMed): 8647804, 16437163

Step 15: Binding
Participants: STAT5A
Evidence (PubMed): 8695838

Step 16: Binding
Participants: JAK2, VAV1
Takes place in: cytoplasm
Evidence (PubMed): 7530656

Step 17: Binding
Participants: STAT5A, STAT5B
Evidence (PubMed): 8695838

Step 18: Binding
Participants: BCL3, NFKB2
Evidence (PubMed): 9694711

Step 19: Binding
Participants: YES1, PIK3R1:PIK3R2
Takes place in: cytoplasm
Evidence (PubMed): 8392933

Step 20: Binding
Participants: CSF2RB, MAD2L1
Evidence (PubMed): 11551900

Step 21: Binding
Participants: LYN, CSF2RA
Takes place in: cytoplasm
Evidence (PubMed): 8943427

Step 22: Binding
Participants: JAK2, PIK3R1:PIK3R2
Takes place in: cytoplasm
Evidence (PubMed): 10026141

Step 23: Binding
Participants: JAK2, FES
Takes place in: cytoplasm
Evidence (PubMed): 8631962

Step 24: Binding
Participants: CSF2RB, FES
Takes place in: cytoplasm
Evidence (PubMed): 8631962

Step 25: Binding
Participants: CBL, GRB2
Takes place in: cytoplasm
Evidence (PubMed): 7537740

Step 26: Binding
Participants: CSF2RB, YWHAZ
Takes place in: cytoplasm
Evidence (PubMed): 10477722, 16437163

Step 27: Transport
Inputs: PRKCA [cytoplasm]
Outputs: PRKCA [plasma membrane]
Evidence (PubMed): 17455194

Step 28: Binding
Participants: CRKL, PXN
Takes place in: cytoplasm
Evidence (PubMed): 7493940

Step 29: Binding
Participants: MAPK1, RPS6KB1
Evidence (PubMed): 12054624

Step 30: Binding
Participants: LYN, PIK3R1:PIK3R2
Takes place in: cytoplasm
Evidence (PubMed): 8392933

Step 31: Binding
Participants: SYK, LYN
Takes place in: cytoplasm
Evidence (PubMed): 8666899

Step 32: Binding
Participants: CSF2RB, KIT
Takes place in: cytoplasm
Evidence (PubMed): 15308671

Step 33: Binding
Participants: CSF2RA, IKBKB
Takes place in: cytoplasm
Evidence (PubMed): 12637324

Step 34: Transport
Inputs: STAT5B [cytoplasm]
Outputs: STAT5B [Nucleus]
Evidence (PubMed): 10378896

Step 35: Binding
Participants: CSF2RA:CSF2RB, CSF2
Takes place in: extracellular region
Where:
  CSF2RA:CSF2RB = complex of CSF2RA, CSF2RB
Evidence (PubMed): 9376581

Step 36: Binding
Participants: CSF2RB
Takes place in: plasma membrane
Evidence (PubMed): 11237432

Step 37: Binding
Participants: STAT1, CSF2RB
Takes place in: cytoplasm
Evidence (PubMed): 8631962

Step 38: Transport
Inputs: BCL3 [cytoplasm]
Outputs: BCL3 [Nucleus]
Evidence (PubMed): 9694711

Step 39: Binding
Participants: STAT3, FES
Takes place in: cytoplasm
Evidence (PubMed): 9714332

Step 40: Binding
Participants: SYK, CSF2RB
Takes place in: cytoplasm
Evidence (PubMed): 8666899

Step 41: Binding
Participants: CRKL, STAT5A
Takes place in: cytoplasm
Evidence (PubMed): 9837784

Step 42: Transport
Inputs: SPTAN1 [cytoplasm]
Outputs: SPTAN1 [plasma membrane]
Evidence (PubMed): 19050289

Step 43: Binding
Participants: PTPN11, GRB2
Takes place in: cytoplasm
Evidence (PubMed): 7522233

Step 44: Binding
Participants: CSF2RB, GNB2L1 (RACK1)
Evidence (PubMed): 10490850

Step 45: Phosphorylation
Inputs: STAT1
Outputs: STAT1 {phosphorylated}
Takes place in: cytoplasm

Step 46: Phosphorylation
Inputs: SPTAN1
Outputs: SPTAN1 {phosphorylated}

Step 47: Phosphorylation
Inputs: MAPK8
Outputs: MAPK8 {phosphorylated}
Takes place in: cytoplasm

Step 48: Phosphorylation
Inputs: TEC
Outputs: TEC {phosphorylated}
Takes place in: cytoplasm

Step 49: Phosphorylation
Inputs: PRDX3
Outputs: PRDX3 {phosphorylated}

Step 50: Phosphorylation
Inputs: MAPK1
Outputs: MAPK1 {phosphorylated}
Takes place in: cytoplasm

Step 51: Phosphorylation
Inputs: VAV1
Outputs: VAV1 {phosphorylated}

Step 52: Phosphorylation
Inputs: MAPK3
Outputs: MAPK3 {phosphorylated}
Takes place in: cytoplasm

Step 53: Phosphorylation
Inputs: PLCG1
Outputs: PLCG1 {phosphorylated}
Takes place in: cytoplasm

Step 54: Phosphorylation
Inputs: PTPRC
Outputs: PTPRC {phosphorylated}
Takes place in: plasma membrane

Step 55: Phosphorylation
Inputs: RAF1
Outputs: RAF1 {phosphorylated}

Step 56: Phosphorylation
Inputs: PDIA3
Outputs: PDIA3 {phosphorylated}

Step 57: Phosphorylation
Inputs: DPYSL2
Outputs: DPYSL2 {phosphorylated}

Step 58: Phosphorylation
Inputs: PIK3R2
Outputs: PIK3R2 {phosphorylated}

Step 59: Phosphorylation
Inputs: MAP2K2
Outputs: MAP2K2 {phosphorylated}

Step 60: Phosphorylation
Inputs: PFN1
Outputs: PFN1 {phosphorylated}

Step 61: Phosphorylation
Inputs: MAP2K3
Outputs: MAP2K3 {phosphorylated}

Step 62: Phosphorylation
Inputs: MAPK9
Outputs: MAPK9 {phosphorylated}
Takes place in: cytoplasm

Step 63: Phosphorylation
Inputs: JAK2
Outputs: JAK2 {phosphorylated}
Takes place in: cytoplasm

Step 64: Phosphorylation
Inputs: STAM2
Outputs: STAM2 {phosphorylated}

Step 65: Phosphorylation
Inputs: IRS2
Outputs: IRS2 {phosphorylated}

Step 66: Phosphorylation
Inputs: STAT3
Outputs: STAT3 {phosphorylated}
Takes place in: cytoplasm

Step 67: Phosphorylation
Inputs: SHC1
Outputs: SHC1 {phosphorylated}
Takes place in: cytoplasm

Step 68: Phosphorylation
Inputs: STAM
Outputs: STAM {phosphorylated}
Takes place in: cytoplasm
Enzyme or catalyst: JAK2
Evidence (PubMed): 9133424

Step 69: Phosphorylation
Inputs: STAM
Outputs: STAM {phosphorylated}
Enzyme or catalyst: JAK1
Evidence (PubMed): 9133424

Step 70: Phosphorylation
Inputs: NCF1
Outputs: NCF1 {phosphorylated}

Step 71: Phosphorylation
Inputs: STAT5A
Outputs: STAT5A {phosphorylated}
Takes place in: cytoplasm

Step 72: Phosphorylation
Inputs: AKT1
Outputs: AKT1 {phosphorylated}
Takes place in: cytoplasm

Step 73: Phosphorylation
Inputs: JAK1
Outputs: JAK1 {phosphorylated}
Takes place in: cytoplasm

Step 74: Phosphorylation
Inputs: MAP2K1
Outputs: MAP2K1 {phosphorylated}
Takes place in: cytoplasm

Step 75: Phosphorylation
Inputs: HCK
Outputs: HCK {phosphorylated}
Takes place in: cytoplasm

Step 76: Phosphorylation
Inputs: APS (SH2B2)
Outputs: APS (SH2B2) {phosphorylated}
Takes place in: cytoplasm

Step 77: Phosphorylation
Inputs: CREB1
Outputs: CREB1 {phosphorylated}

Step 78: Protein cleavage
Inputs: NFKBIA
Outputs: NFKBIA
Takes place in: cytoplasm

Step 79: Phosphorylation
Inputs: CBL
Outputs: CBL {phosphorylated}
Takes place in: cytoplasm

Step 80: Phosphorylation
Inputs: EPHB2
Outputs: EPHB2 {phosphorylated}

Step 81: Protein cleavage
Inputs: PARP1
Outputs: PARP1

Step 82: Phosphorylation
Inputs: CSF2RB
Outputs: CSF2RB {phosphorylated}
Takes place in: cytoplasm
Enzyme or catalyst: LYN
Evidence (PubMed): 7636265, 10672044

Step 83: Phosphorylation
Inputs: BAD
Outputs: BAD {phosphorylated}
Takes place in: cytoplasm

Step 84: Phosphorylation
Inputs: JAK2
Outputs: JAK2 {phosphorylated}
Enzyme or catalyst: JAK2
Evidence (PubMed): 10026141

Step 85: Phosphorylation
Inputs: YES1
Outputs: YES1 {phosphorylated}
Takes place in: cytoplasm

Step 86: Phosphorylation
Inputs: EZR
Outputs: EZR {phosphorylated}

Step 87: Phosphorylation
Inputs: GANAB
Outputs: GANAB {phosphorylated}

Step 88: Phosphorylation
Inputs: PTPN11
Outputs: PTPN11 {phosphorylated}
Takes place in: cytoplasm

Step 89: Phosphorylation
Inputs: HNRNPH1
Outputs: HNRNPH1 {phosphorylated}

Step 90: Phosphorylation
Inputs: GSK3B
Outputs: GSK3B {O-phospho-serine at 9}

Step 91: Phosphorylation
Inputs: GAB1
Outputs: GAB1 {phosphorylated}
Takes place in: cytoplasm

Step 92: Phosphorylation
Inputs: PARK7
Outputs: PARK7 {phosphorylated}

Step 93: Phosphorylation
Inputs: MAP2K6
Outputs: MAP2K6 {phosphorylated}

Step 94: Phosphorylation
Inputs: PTPN6
Outputs: PTPN6 {phosphorylated}

Step 95: Protein cleavage
Inputs: CASP8
Outputs: CASP8
Takes place in: cytoplasm

Step 96: Phosphorylation
Inputs: FES
Outputs: FES {phosphorylated}
Takes place in: cytoplasm

Step 97: Phosphorylation
Inputs: STAT5B
Outputs: STAT5B {phosphorylated}
Takes place in: cytoplasm

Step 98: Phosphorylation
Inputs: ELK1
Outputs: ELK1 {phosphorylated}

Step 99: Phosphorylation
Inputs: PIK3R1
Outputs: PIK3R1 {phosphorylated}
Takes place in: cytoplasm

Step 100: Phosphorylation
Inputs: SLC2A1
Outputs: SLC2A1 {phosphorylated}
Takes place in: plasma membrane

Step 101: Phosphorylation
Inputs: CREB1
Outputs: CREB1 {phosphorylated}
Enzyme or catalyst: RPS6KA2
Evidence (PubMed): 10753834

Step 102: Phosphorylation
Inputs: PLA2G4A
Outputs: PLA2G4A {phosphorylated}

Step 103: Phosphorylation
Inputs: RPS6KB1
Outputs: RPS6KB1 {O-phospho-serine at 447, O-phospho-threonine at 444}

Step 104: Phosphorylation
Inputs: STAM
Outputs: STAM {phosphorylated}
Takes place in: cytoplasm
Enzyme or catalyst: JAK3
Evidence (PubMed): 9133424

Step 105: Phosphorylation
Inputs: GSK3A
Outputs: GSK3A {O-phospho-serine at 21}

Step 106: Phosphorylation
Inputs: FOXO3A
Outputs: FOXO3A {phosphorylated}
Takes place in: cytoplasm

Step 107: Phosphorylation
Inputs: MAPK14
Outputs: MAPK14 {phosphorylated}
Takes place in: cytoplasm

Step 108: Phosphorylation
Inputs: MAPK7
Outputs: MAPK7 {phosphorylated}
Takes place in: cytoplasm

Step 109: Phosphorylation
Inputs: BCL3
Outputs: BCL3 {phosphorylated}
Takes place in: cytoplasm

Step 110: Phosphorylation
Inputs: LYN
Outputs: LYN {phosphorylated}

Step 111: Phosphorylation
Inputs: CCT5
Outputs: CCT5 {phosphorylated}

Members (81): AKT1, BAD, BCAR1, BCL3, CASP8, CBL, CCT5, CHUK, CREB1, CRKL, CSF2, CSF2RA, CSF2RB, DPYSL2, ELK1, EPHB2, EZR, FES, FOXO3, GAB1, GANAB, GRB2, GSK3A, GSK3B, HCK, HNRNPH1, IKBKB, JAK1, JAK2, JAK3, KIT, LYN, MAD2L1, MAP2K1, MAP2K2, MAP2K3, MAP2K6, MAPK1, MAPK14, MAPK3, MAPK7, MAPK8, MAPK9, NCF1, NFKB2, NFKBIA, PARK7, PARP1, PDIA3, PFN1, PIK3R1, PIK3R2, PLA2G4A, PLCG1, PRDX3, PRKCA, PTPN11, PTPN6, PTPRC, PXN, RACK1, RAF1, RPS6KA2, RPS6KB1, SH2B2, SHC1, SLC2A1, SPTAN1, STAM, STAM2, STAT1, STAT3, STAT5A, STAT5B, SYK, TEC, TGFB1, TGFBR3, VAV1, YES1, YWHAZ
Mus musculus genes: IRS2